Organism: Debaryomyces hansenii (strain ATCC 36239 / CBS 767 / BCRC 21394 / JCM 1990 / NBRC 0083 / IGC 2968) (Yeast) (Torulaspora hansenii)

Sub-pathway: (S)-malate from isocitrate
Step 1 of 2: Isocitrate lyase, gene ICL1 (DEHA2D12936g), UniProt Q6BRY4, EC 4.1.3.1, 4.1.3.30
  D-threo-isocitrate = glyoxylate + succinate [RHEA:13245]
  (2S,3R)-3-hydroxybutane-1,2,3-tricarboxylate = pyruvate + succinate [RHEA:16809]
  Cofactors: Mg(2+)
  Location: Glyoxysome
  Function: Catalyzes the formation of succinate and glyoxylate from isocitrate, a key step of the glyoxylate cycle, which operates as an anaplerotic route for replenishing the tricarboxylic acid cycle. Required for growth on ethanol or acetate, but dispensable when fermentable carbon sources are available. Also acts on 2-methylisocitrate.

Pathway: glyoxylate cycle (carbohydrate metabolism) in Debaryomyces hansenii (strain ATCC 36239 / CBS 767 / BCRC 21394 / JCM 1990 / NBRC 0083 / IGC 2968) (Yeast) (Torulaspora hansenii).
